Hypothetical scheme accounting for NMDA-triggered neurodegeneration
Vicious Cycle Involving Na+ Channels, Glutamate Release, and NMDA Receptors Mediates Delayed Neurodegeneration through Nitric Oxide Formation. Paul J. L. M. Strijbos, et al. J Neurosci. 1996 Aug 15;16(16):5004-5013. PMC6579312, F6

Hypothetical scheme accounting for NMDA-triggered neurodegeneration. With brief (5 min) exposure (thick arrows), the neurons die through enduring NO formation, which is the product of a self-perpetuating cycle involving Na+-channel activity, which causes glutamate release and then further stimulation of NMDA receptors. The neuronal cell death resulting from this pathway manifests a prolonged (3–4 hr) delay, and it takes ∼16 hr to become maximal. NO generated from iNOS can also kill the neurons. A possible mechanism for NO-induced cell death is through peroxynitrite (ONOO−) formation after reaction with superoxide anions (·O−2). The sites of action of the inhibitors used experimentally (identified inparentheses) are indicated. When the initial stimulation of NMDA receptors is more prolonged (e.g., 40 min), the neurons die more quickly (within 4–6 hr) and in a mechanistically distinct manner (thin arrows) that requires glutamate release (now independent of TTX-sensitive Na+ channels) and NMDA receptor stimulation, but the associated effector mechanism is NO-independent (despite abundant NO generation). This mechanism is presumed to be Ca2+-dependent, and it may involve activation of catabolic enzymes, such as phospholipases, proteases, and nucleases. The broken lines signify alternative routes through which Na+ channels and glutamate, in principle, could mediate neuronal death, although these were not visible in the experimental paradigms examined.AMPAR, AMPA receptors; mGluR, metabotropic glutamate receptors.
